Regulon: mini-ykkC regulon
Species: Burkholderia pseudomallei K96243
Database: RegPrecise 3
Biological process: Multidrug resistance
Regulator family: RF01068
Regulog: mini-ykkC - Burkholderia
Regulator type: RNA regulatory element
Size: 1 genes in 1 operons
Method: comparative genomics reconstruction; positions are relative to the first gene's start codon

Regulated operons:
- ykkC. Element: CCCGGGGACGACCCC... at -69 (score 45). Genes: ykkC (BPSL1177): Quaternary ammonium compound-resistance protein sugE.
